ZDB-PUB-190301-13 Optn and p62 in response to bacteria
GO-CAM causal activity model. Organism: Danio rerio.

Activities:
1. activity of sqstm1 [mutant phenotype: PMID 30818338]
   is causally upstream of or within defense response to bacterium [mutant phenotype: PMID 30818338]
2. activity of optn [mutant phenotype: PMID 30818338]
   is causally upstream of or within defense response to bacterium [mutant phenotype: PMID 30818338]
Other statements:
- defense response to bacterium
- molecular_function
- optn
- sqstm1

Gene products: optn, sqstm1